Organism: Oryctolagus cuniculus (Rabbit)

Member: Dihydroxyacetone phosphate acyltransferase, gene GNPAT, UniProt G1SPE9, EC 2.3.1.42
  dihydroxyacetone phosphate + an acyl-CoA => a 1-acylglycerone 3-phosphate + CoA [RHEA:17657] PMID:9459311
  dihydroxyacetone phosphate + hexadecanoyl-CoA => 1-hexadecanoylglycerone 3-phosphate + CoA [RHEA:40715] PMID:9459311
  Location: Peroxisome membrane; Peripheral membrane protein; Matrix side
  Function: Dihydroxyacetonephosphate acyltransferase catalyzing the first step in the biosynthesis of plasmalogens, a subset of phospholipids that differ from other glycerolipids by having an alkyl chain attached through a vinyl ether linkage at the sn-1 position of the glycerol backbone, and which unique physical properties have an impact on various aspects of cell signaling and membrane biology.
  Evidence for the pathway: experimental (PMID:9459311)
Member: Cytosolic phospholipase A2, gene PLA2G4A, UniProt Q9TT38, EC 3.1.1.4, 3.1.1.5
  a 1,2-diacyl-sn-glycero-3-phosphocholine + H2O => a 1-acyl-sn-glycero-3-phosphocholine + a fatty acid + H(+) [RHEA:15801]
  a 1-O-alkyl-2-acyl-sn-glycero-3-phosphocholine + H2O => a 1-O-alkyl-sn-glycero-3-phosphocholine + a fatty acid + H(+) [RHEA:36231]
  a 1-acyl-sn-glycero-3-phosphocholine + H2O => sn-glycerol 3-phosphocholine + a fatty acid + H(+) [RHEA:15177]
  1-hexadecanoyl-2-(5Z,8Z,11Z,14Z-eicosatetraenoyl)-sn-glycero-3-phosphocholine + H2O => 1-hexadecanoyl-sn-glycero-3-phosphocholine + (5Z,8Z,11Z,14Z)-eicosatetraenoate + H(+) [RHEA:40427]
  1,2-di-(5Z,8Z,11Z,14Z-eicosatetraenoyl)-sn-glycero-3-phosphocholine + H2O => 1-(5Z,8Z,11Z,14Z-eicosatetraenoyl)-sn-glycero-3-phosphocholine + (5Z,8Z,11Z,14Z)-eicosatetraenoate + H(+) [RHEA:41075]
  1-octadecanoyl-2-(5Z,8Z,11Z,14Z-eicosatetraenoyl)-sn-glycero-3-phosphocholine + H2O => 1-octadecanoyl-sn-glycero-3-phosphocholine + (5Z,8Z,11Z,14Z)-eicosatetraenoate + H(+) [RHEA:40519]
  1-hexadecanoyl-2-(9Z,12Z-octadecadienoyl)-sn-glycero-3-phosphocholine + H2O => (9Z,12Z)-octadecadienoate + 1-hexadecanoyl-sn-glycero-3-phosphocholine + H(+) [RHEA:40811]
  1-octadecanoyl-2-(9Z,12Z,15Z-octadecatrienoyl)-sn-glycero-3-phosphocholine + H2O => (9Z,12Z,15Z)-octadecatrienoate + 1-octadecanoyl-sn-glycero-3-phosphocholine + H(+) [RHEA:41307]
  1-(5Z,8Z,11Z,14Z-eicosatetraenoyl)-2-hexadecanoyl-sn-glycero-3-phosphocholine + H2O => 1-(5Z,8Z,11Z,14Z-eicosatetraenoyl)-sn-glycero-3-phosphocholine + hexadecanoate + H(+) [RHEA:41071]
  1-O-hexadecyl-2-(5Z,8Z,11Z,14Z)-eicosatetraenoyl-sn-glycero-3-phosphocholine + H2O => 1-O-hexadecyl-sn-glycero-3-phosphocholine + (5Z,8Z,11Z,14Z)-eicosatetraenoate + H(+) [RHEA:41067]
  1,2-di-(9Z-octadecenoyl)-sn-glycero-3-phospho-(1'-sn-glycerol) + H2O => 1-(9Z-octadecenoyl)-sn-glycero-3-phospho-(1'-sn-glycerol) + (9Z)-octadecenoate + H(+) [RHEA:41123]
  1-octadecanoyl-2-(5Z,8Z,11Z,14Z-eicosatetraenoyl)-sn-glycero-3-phosphate + H2O => 1-octadecanoyl-sn-glycero-3-phosphate + (5Z,8Z,11Z,14Z)-eicosatetraenoate + H(+) [RHEA:40451]
  1-hexadecanoyl-sn-glycero-3-phosphocholine + H2O => sn-glycerol 3-phosphocholine + hexadecanoate + H(+) [RHEA:40435]
  2-(prostaglandin E2)-sn-glycero-3-phosphoethanolamine + H2O => sn-glycero-3-phosphoethanolamine + prostaglandin E2 + H(+) [RHEA:53704]
  2-[(15S)-hydroxy-(5Z,8Z,11Z,13E)-eicosatetraenoyl]-sn-glycero-3-phosphocholine + H2O => (15S)-hydroxy-(5Z,8Z,11Z,13E)-eicosatetraenoate + sn-glycerol 3-phosphocholine + H(+) [RHEA:53700]
  2-[(15R)-hydroxy-(5Z,8Z,11Z,13E)-eicosatetraenoyl]-sn-glycero-3-phosphocholine + H2O => (15R)-hydroxy-(5Z,8Z,11Z,13E)-eicosatetraenoate + sn-glycerol 3-phosphocholine + H(+) [RHEA:53696]
  2-(prostaglandin E2)-sn-glycero-3-phosphocholine + H2O => prostaglandin E2 + sn-glycerol 3-phosphocholine + H(+) [RHEA:53692]
  2-[(11R)-hydroxy-(5Z,8Z,12E,14Z)-eicosatetraenoyl]-sn-glycero-3-phosphocholine + H2O => (11R)-hydroxy-(5Z,8Z,12E,14Z)-eicosatetraenoate + sn-glycerol 3-phosphocholine + H(+) [RHEA:53688]
  1-(5Z,8Z,11Z,14Z-eicosatetraenoyl)-2-O-hexadecyl-sn-glycero-3-phosphocholine + H2O => 2-O-hexadecyl-sn-glycero-3-phosphocholine + (5Z,8Z,11Z,14Z)-eicosatetraenoate + H(+) [RHEA:41271]
  1-octadecanoyl-2-(5Z,8Z,11Z,14Z-eicosatetraenoyl)-sn-glycero-3-phosphocholine + glycerol => 1-(5Z,8Z,11Z,14Z-eicosatetraenoyl)-glycerol + 1-octadecanoyl-sn-glycero-3-phosphocholine [RHEA:41099]
  1-octadecanoyl-2-(9Z,12Z,15Z-octadecatrienoyl)-sn-glycero-3-phosphocholine + glycerol => 1-(9Z,12Z,15Z-octadecatrienoyl)-glycerol + 1-octadecanoyl-sn-glycero-3-phosphocholine [RHEA:41087]
  Regulation: Activated by cytosolic calcium, which is necessary for binding to membrane lipids. Activated by phosphorylation in response to mitogenic stimuli.
  Location: Cytoplasm. Golgi apparatus membrane. Nucleus envelope
  Function: Has primarily calcium-dependent phospholipase and lysophospholipase activities, with a major role in membrane lipid remodeling and biosynthesis of lipid mediators of the inflammatory response (By similarity). Plays an important role in embryo implantation and parturition through its ability to trigger prostanoid production (By similarity). Preferentially hydrolyzes the ester bond of the fatty acyl group attached at sn-2 position of phospholipids (phospholipase A2 activity). Selectively hydrolyzes sn-2 arachidonoyl group from membrane phospholipids, providing the precursor for eicosanoid biosynthesis via the cyclooxygenase pathway. In an alternative pathway of eicosanoid biosynthesis, hydrolyzes sn-2 fatty acyl chain of eicosanoid lysophospholipids to release free bioactive eicosanoids. Hydrolyzes the ester bond of the fatty acyl group attached at sn-1 position of phospholipids (phospholipase A1 activity) only if an ether linkage rather than an ester linkage is present at the sn-2 position. This hydrolysis is not stereospecific. Has calcium-independent phospholipase A2 and lysophospholipase activities in the presence of phosphoinositides. Has O-acyltransferase activity. Catalyzes the transfer of fatty acyl chains from phospholipids to a primary hydroxyl group of glycerol (sn-1 or sn-3), potentially contributing to monoacylglycerol synthesis (By similarity).
  Evidence for the pathway: by similarity

Pathway: glycerophospholipid metabolism (membrane lipid metabolism) in Oryctolagus cuniculus (Rabbit).
